SynGO synapse annotation of Adora2a
Organism: Rattus norvegicus
Type: Gene Ontology causal activity model
Rationale: The location of the adenosine A2A receptor was assessed by pre-embedding immunoperoxidase and immunogold labelling. The A2A receptor was found in dendrites and spines (Table1 and 2, Fig.2-6). Immunoreactivity was found on plasma membranes and endomembranes. A monoclonal, mouse, antiserum was raised against the human adenosine A2A receptor (clone 7F6-G5-A2, Upstate USA, Charlotteswville, VA). The antibody produced the same immunoreactivity pattern in wildtype mice, but not in A2A KO mice (data not shown in this paper).. Experimental description: Six adult male Sprague-Dawleyrats (200-250 g; Taconic Farms, Germantown, NY) weredeeply anesthetized by...
Gene products: Adora2a

Annotated activities:
1. activity of Adora2a [electron microscopy, immunodetection assay: PMID 16952160]
   occurs in: postsynaptic membrane (part of medulla oblongata) [PMID 16952160]